Il13ra2+Il4ra
Organism: Mus musculus

Ligands in cell-cell communication lists:
1. Il13 (Interleukin-13): listed by LIANA mouse consensus
2. Il4 (Interleukin-4): listed by LIANA mouse consensus